Data on one enzyme class from the literature (BRENDA) (part 13 of 14)

Storage:
- -20°C or 4°C, 20% v/v, glycerol, stable for 1 month; Cavia porcellus [Nakayama 1982]
- -20°C, 25% glycerol, 28 days, no significant loss of activity; Candida parapsilosis [Peters 1993]
- -20°C, stable for at least 21 days without notable loss of activity; Neurospora crassa [Richter 2011]
- 30°C, 21 days, 25% residual activity; Neurospora crassa [Richter 2011]
- 4°C, 0.02 mg/ml protein concentration, 0.15 M KCl, stable for at least several days, 90% loss of activity after 2 weeks; Cavia porcellus [Nakayama 1982]
- 4°C, 0.1 mM NADP+, 1.5 M NaCl, stable for at least 2 weeks; Homo sapiens [Moschini 2015]
- 4°C, pH 7, protein concentration above 1.5 mg/ml, strictly anaerobic conditions in 50 mM phosphate, stable for up to 1 year without significant loss of activity; Methanobacterium palustre [Bleicher 1991]
- 4°C, stable for at least 21 days without notable loss of activity; Neurospora crassa [Richter 2011]

Organic solvents:
- 2-propanol (10% v/v, 112% of initial activity); Thermotoga maritima [Ma 2013]
- 2-propanol (concentrations up to 10% v/v slightly increase the enzyme activity to 112%); Thermotoga maritima [Ma 2013]
- acetonitrile (10% v/v, 108% of initial activity); Thermotoga maritima [Ma 2013]
- acetonitrile (concentrations up to 10% v/v slightly increase the enzyme activity to 108%); Thermotoga maritima [Ma 2013]
- dimethyl sulfoxide (1% v/v, 88.4% residual activity); Scheffersomyces stipitis [Ye 2009b]
- dimethylformamide (1% v/v, 46% residual activity); Scheffersomyces stipitis [Ye 2009b]
- DMSO (concentrations up to 10% v/v slightly decrease the enzyme activity); Thermotoga maritima [Ma 2013]
- Ethanol (10% v/v, 119% of initial activity); Thermotoga maritima [Ma 2013]
- Ethanol (concentrations up to 10% v/v slightly increase the enzyme activity to 109%); Thermotoga maritima [Ma 2013]
- Methanol (concentrations up to 10% v/v slightly decrease the enzyme activity); Thermotoga maritima [Ma 2013]
- tetrahydrofuran (1% v/v, 88.4% residual activity); Scheffersomyces stipitis [Ye 2009b]

Crystal structure:
- 5 mg/ml recombinant enzyme in 25 mM phosphate buffer, pH 8.0, with 10% glycerol, and 5 mM NADP+, hanging drop vapour diffusion method, against well solution containing 4.0-4.4 M sodium formate and 10% v/v glycerol, X-ray diffraction structure determination and analysis at 2.5 A resolution; Streptomyces coelicolor [Teartasin 2004]
- apo-enzyme, diffraction to 2.7 A. Enzyme forms a homotetramer with broken 2-2-2 symmetry. In the apo-form, the entrance of the NADPH pocket is blocked by a surface loop; Candida parapsilosis [Zhang 2008a]
- by the hanging-drop vapor diffusion method, to 2.7 A resolution, crystal form belongs to space group P212121 with cell dimensions of a=104.7 A, b=142.8 A, and c=151.8 A. It forms a homotetramer with a broken 2-2-2 symmetry. SCR contains an extended N-terminal peptide (i.e., residues 1-25) and a short helix (residues 26-30) projecting out from the core domain that may stabilize the oligomer. In the apo-SCR structure, the entrance of the NADPH pocket is blocked by a surface loop; Candida parapsilosis [Zhang 2008b]
- C-terminal peroxisomal targeting sequence 1 of each subunit is involved in intersubunit interactions and buried in the interior of the tetrameric enzyme; Sus scrofa [Tanaka 2008]
- computational docking experiments for four inhibitors. For flavonoid inhibitors, the flavonoid skeleton is the binding part of the molecule and sugar moieties are pointing outward, giving rise to a stabilizing effect; Homo sapiens [Carlquist 2008]
- computational model of docking of 4¢-methoxyacetophenone to the Q245H mutant; Sporidiobolus salmonicolor [Zhu 2008]
- crystallization to crystal forms I and II in the presence of NADPH. Form I crystals belong to the tetragonal space group P42, and diffract to 1.5 A resolution. Form II crystals belong to the tetragonal space group P41212, and diffract to 2.2 A resolution; Sus scrofa [Aoki 2006]
- homology modeling of native enzyme, enzyme lacking the extra loop domain, and exchange of the extra loop domain for the short extra loop of 3alpha/20beta-hydroxysteroid dehydrogenase; Comamonas testosteroni [Hoffmann 2007]
- in complex with cofactor NADP+ and with NADP+ and substrate ethyl 2-oxo-4-phenylbutyrate, to 1.7 and 2.0 A resolution, respectively. Both crystals belong to space group P3121, with similar unit-cell parameters; Thermotoga maritima [Hou 2015]
- in complex with glutathione, in the absence of its substrates or inhibitors. The glutathione molecule contributes to the substrate selectivity and protects the catalytic center of hCBR1 through a switch-like mechanism. Glutathione directly binds with hCBR1 when thereยs no substrate; Homo sapiens [Liang 2015]
- molecular replacement, to 1.98 A resolution in presence of NADPH and ethylene glycol; Gallus gallus [Fukuda 2015]
- purified and dialyzed recombinant enzyme complexed with cofactor, 3 mg/ml protein in 20 mM Tris-HCl, pH 7.5, 50 mM NaCl, and 1 mM NADPH, hanging drop vapour diffusion method, 0.002 ml of protein and crystallization solutions are mixed at 20°C, and equilibrated against 0.5 ml reservoir solution, which contains 2.2 M sodium citrate and 20%(v/v) glycerol in 100 mM HEPES buffer, pH 7.5 or 1.4 M ammonium sulfate and 20%(v/v) glycerol in 100 mM MES buffer pH 6.0, resulting in two different tetragonal crystal forms, 1 week, X-ray diffraction structure determination and analysis at 1.5-2.2 A resolution; Sus scrofa [Aoki 2006]
- purified detagged recombinant enzyme, sitting-drop vapour-diffusion method, protein solution is supplemented with 5 mM beta-NADPH, crystallization from 31% v/v PEG 400, 0.2 M Li2SO4, 0.08 M sodium potassium tartrate tetrahydrate, 0.1 M sodium cacodylate, pH 6.5, at 20°C, 3 days, X-ray diffraction structure determination and analysis at 1.90 A resolution; Starmerella magnoliae [Suwa 2012]
- purified recombinant enzyme, hanging drop vapour diffusion method, 0.001 ml water with 0.003 ml protein solution and 0.003 ml reservoir solution giving 18% w/v PEG 4000, 0.15 M sodium acetate, 75 mM Tris, pH 8.5, severeal days at 4°C, X-ray diffraction structure determination and analysis at 1.75 A resolution, molecular modeling; Drosophila melanogaster [Sgraja 2004]
- purified recombinant free wild-type or selenomethionine-labeled enzyme and in complex with NADPH, vapour disffusion method, 30 mg/ml protein in 20 mM Tris-HCl, pH 8.0, against a reservoir solution containing 32% w/v PEG 2000 monomethyl ether, 100 mM ammonium sulfate, and 0.2 M sodium acetate, pH 5.0, with or without 4 mM NADPH, X-ray diffraction structure determination and analysis at 1.8 A and 1.6 A resolution, respectively, structure modeling; Sporidiobolus salmonicolor [Kamitori 2005]
- recombinant protein from Escherichia coli; Homo sapiens [Bohren 1994]
- three-dimensional strcuture determined by molecular replacement at a resolution of 2.09 A, in the presence of NADPH. Extensive formation of the intrasubunit ion pair networks, and the presence of the strong intersubunit interaction, is likely responsible for thermostability; Aeropyrum pernix [Fukuda 2016]

Cloning:
- 3 forms from rat testis; Rattus norvegicus [Wermuth 1995]
- CBR1 coding regions excised from a pOTB7 recombinant plasmid and subcloned into pET28a vector. Constructs gave rise to a human CBR1 enzyme with a 6x-His tag separated by an 18-amino acid residue linker on the amino terminus. A factor Xa site inserted at the amino terminus between the linker and CBR1 gene. The pET28a constructs of the CBR1 wild-type and variant enzymes heat-shock transformed into Escherichia coli BL21 (DE3) pLysS-competent cells and expressed under the control of an IPTG-inducible T7 polymerase; Homo sapiens [Bains 2009]
- CBR1 expressed as histidine-tagged protein; Homo sapiens [Kassner 2008]
- CBR3 expressed as histidine-tagged protein; Homo sapiens [Kassner 2008]
- co-expressed with glucose dehydrogenase from Exiguobacterium sibiricum in Escherichia coli BL21 (DE3) cells; Lentilactobacillus kefiri [Zhang 2021]
- co-expressed with glucose dehydrogenase from Thermus acidophilum in Escherichia coli BL21(DE3) cells; Starmerella magnoliae [Hu 2020]
- DNA and amino acid sequence determination and analysis, expression in Escherichia coli strain BL21(DE3); Sus scrofa [Usami 2003]
- expressed from vector pET-22b in Escherichia coli BL21 (DE3); Scheffersomyces stipitis [Ye 2009a]
- expressed in Escherichia coli BL21 cells; Mus musculus [Breysse 2020]
- expressed in Escherichia coli BL21(DE3) cells; [Candida] boidinii, Bacillus subtilis, Bacillus cereus [Jin 2019, Naeem 2018, Luo 2019, Qin 2019]
- expression in Escherichia coli; Sus scrofa, Candida parapsilosis, Homo sapiens, Scheffersomyces stipitis, Thermotoga maritima, Neurospora crassa, Gluconobacter oxydans, Gallus gallus, Canis lupus familiaris, Aeropyrum pernix, Kluyveromyces marxianus, Lentilactobacillus kefiri [Aoki 2006, Zhang 2008a, Gonzalez-Covarrubias 2007, Miura 2008, Tanaka 2008, Zimmermann 2009, Ye 2009b, Ma 2013, Richter 2011, Schweiger 2010, Tang 2012, Hou 2015, Ferguson 2015, Fukuda 2016, Fukuda 2015, Akita 2015, Chen 2016]
- expression in Escherichia coli strain BL21(DE3); Sus scrofa, Homo sapiens, Sporidiobolus salmonicolor [Aoki 2006, Slupe 2005, Zhu 2006c]
- expression in Sacchaormyces cerevisiae; Homo sapiens [Carlquist 2008]
- expression of His6-tagged enzyme in Escherichia coli strain Rosetta (DE3); Starmerella magnoliae [Suwa 2012]
- expression of isozymes CHCR1-3 as His-tagged proteins in Escherichia coli strain BL21(DE3); Cricetulus griseus [Terada 2003]
- expression of the heart enzyme in Escherichia coli BL21(DE3), assembly to tetrameric form; Sus scrofa [Shimada 2003]
- expression of wild-type and mutant enzymes in Escherichia coli strain HB101; Starmerella magnoliae [Morikawa 2005]
- expression of wild-type enzyme in Escherichia coli strain JM109, and of selenomethionine-CR in Escherichia coli strain B834; Sporidiobolus salmonicolor [Kamitori 2005]
- from a liver cDNA library, overexpression in Escherichia coli as His-tagged enzyme; Homo sapiens [Doorn 2004]
- from brain; Homo sapiens [Maser 2006a]
- functional overexpression as His-tagged protein in Escherichia coli BL21(DE3); Streptomyces coelicolor [Teartasin 2004]
- gene Gre2, high level expression in Escherichia coli strain BL21(DE3); Saccharomyces cerevisiae [Ema 2006]
- gene nccr, DNA and amino acid sequence determination and analysis, expression in Escherichia coli strain BL21(DE3); Neurospora crassa [Richter 2011]
- gene Tm1743, expression of His-tagged enzyme in Escherichia coli strain BL21(DE3), subcloning in Escherichia coli strain DH5alpha; Thermotoga maritima [Ma 2013]
- isozyme CBR3 V244M, genotyping and polymorphism distribution in 10 different ethnic groups, overview, expression of isozymes CBR V244 and CBR M244 in Escherichia coli strain BL21(DE3); Homo sapiens [Lakhman 2005]
- mutant enzyme V166A is co-expressed with alcohol dehydrogenase from Thermoanaerobacter ethanolicus in Rhodococcus opacus strain B-4; Ogataea minuta [Honda 2019]
- mutants overexpressed in Escherichia coli; Homo sapiens [El-Hawari 2009]
- mutation leads to change in coenzyme specificity; Mus musculus [Nakanishi 1997]
- overexpression of SSCR in Escherichia coli strain BL21(DE3); Sporidiobolus salmonicolor [Zhu 2006b]
- overview; Cavia porcellus, Mus musculus, Homo sapiens, Rattus norvegicus, Sus scrofa [Forrest 2000]
- pET28a-CHCR-transformed Escherichia coli BL21(DE3)pLys cells; Cricetulus griseus [Miura 2009a]
- quantitative enzyme expression analysis in 59 samples of non-small-cell lung cancer, overview; Homo sapiens [Takenaka 2005]
- SCR overexpressed from pETSCR plasmid in Escherichia coli BL21 (DE3) as His6-tagged proteins; Candida parapsilosis [Zhang 2008b]
- site directed mutagenesis; Mus musculus [Nakanishi 1996]
- sniffer gene, expression as His-tagged enzyme from Escherichia coli strain M15; Drosophila melanogaster [Sgraja 2004]
- wild-type and mutant cloned into the pET-28a vector and expressed in Escherichia coli, BL21(DE3) pLysE cells; Cricetulus griseus, Homo sapiens, Rattus norvegicus [Miura 2009b]
- wild-type and mutant enzymes inserted into vector pQE30a and expressed in Escherichia coli BL21 (AITM) cells; Candida parapsilosis [Zhang 2009a]
- wild-type and mutants expressed in Escherichia coli strain BL21(DE3) as His6-tagged proteins; Candida parapsilosis [Zhang 2009b]

Purification:
- 2 enzyme forms: major form CR2, minor form CR1; Cavia porcellus [Usui 1984]
- 2 enzyme species; Cavia porcellus [Nakayama 1982]
- 2 forms from vas deferens: V1, V2; Rattus norvegicus [Iwata 1990]
- 3 forms from liver: CR1, CR2, CR3; Gallus gallus [Nishinaka 1993]
- 3 forms from testis: CR1, CR2, CR3; Homo sapiens [Inazu 1992]
- 3 forms from testis: T1, T2, T3; Rattus norvegicus [Iwata 1990, Wermuth 1995]
- 3 molecular forms: CR7, CR8, CR8.5; Homo sapiens [Wermuth 1981]
- 380fold to homogeneity by protamine precipitation, solubilization, ammonium sulfate fractionation, solubilization with 0.5 M NaCl, ultrafiltration, butyl-resin chromatography, and gel filtration; Kluyveromyces lactis [Yamamoto 2002]
- 487fold to homogeneity in a 4-step procedure; Rhodotorula glutinis [Kizaki 2005]
- by affinity chromatography on a Ni2+ column and by gel filtration; Candida parapsilosis [Zhang 2009b, Zhang 2008b]
- by metal-chelating affinity column chromatography and gel filtration; Cricetulus griseus [Miura 2009a]
- by Ni-NTA affinity chromatography; Homo sapiens [Bains 2009]
- by Ni2+ chelating affinity column chromatography; Cricetulus griseus, Homo sapiens, Rattus norvegicus [Miura 2009b]
- by sequential column chromatographies involving DEAE ion exchange, phenyl resin, and hydroxylapatite chromatography; Cylindrocarpon sclerotigenum [Saratani 2003]
- by several chromatographic steps, i.e. Q-Sepharose, FPLC, Phenyl Sepharose, HiTrap Blue, Red Sepharose, and gel filtration, and native PAGE; Kluyveromyces marxianus [Cha 2002]
- GST affinity column chromatography; Candida parapsilosis [Aggarwal 2018]
- GST column chromatography and Superdex gel filtration; Candida parapsilosis [Karanam 2019]
- HisTrap column chromatography, and Superdex 200 gel filtration; [Candida] boidinii [Jin 2019]
- mutants purfied by Ni-affinity chromatography; Homo sapiens [El-Hawari 2009]
- native enzyme from liver microsomes to homogeneity; Homo sapiens [Maser 2006b]
- Ni-NTA column chromatography; Starmerella magnoliae [Hu 2020]
- Ni2+ affinity resin column chromatography; Bacillus subtilis [Luo 2019]
- recombinant enzyme; Scheffersomyces stipitis [Ye 2009b]
- recombinant enzyme 3.1fold from Escherichia coli strain BL21(DE3); Neurospora crassa [Richter 2011]
- recombinant enzyme from Escherichia coli; Sus scrofa [Usami 2003]
- recombinant enzyme from Escherichia coli strain BL21(DE3) by ammonium sulfate fractionation, gel filtration, and affinity and hydroxylapatite chromatography, followed by ultrafiltration, the protein easily precipitates at concentraions of above 3.3 mg/ml; Sus scrofa [Aoki 2006]
- recombinant enzyme from Escherichia coli strain BL21(DE3) by anion exchange chromatography; Homo sapiens [Slupe 2005]
- recombinant enzyme from Escherichia coli strain BL21(DE3) partially by ammonium sulfate fractionation; Sporidiobolus salmonicolor [Zhu 2006c]
- recombinant His-tagged active enzyme from Escherichia coli; Streptomyces coelicolor [Teartasin 2004]
- recombinant His-tagged enzyme 17.8fold from Escherichia coli strain BL21(DE3) by affinity chromatography; Thermotoga maritima [Ma 2013]
- recombinant His-tagged enzyme by nickel affinity chromatography; Drosophila melanogaster [Sgraja 2004]
- recombinant His-tagged enzyme from Escherichia coli by nickel affinity chromatography; Homo sapiens [Doorn 2004]
- recombinant His-tagged isozymes CHCR1-3 from Escherichia coli strain BL21(DE3); Cricetulus griseus [Terada 2003]
- recombinant His6-tagged enzyme from Escherichia coli strain Rosetta (DE3) by nickel affinity and anion exchange chromatography, cleavage of the tag by thrombin protease, and gel filtration; Starmerella magnoliae [Suwa 2012]
- recombinant protein; Candida parapsilosis, Homo sapiens [Zhang 2008a, Carlquist 2008]
- recombinant protein purified from Escherichia coli; Sporidiobolus salmonicolor [Kita 1996]
- recombinant SSCR from Escherichia coli strain BL21(DE3); Sporidiobolus salmonicolor [Zhu 2006b]
- recombinant wild-type and mutant enzymes from Escherichia coli strain HB101 by ammonium sulfate fractionation, anion exchange and hydrophobic interaction chromatography, to homogeneity; Starmerella magnoliae [Morikawa 2005]
- recombinant wild-type enzyme from Escherichia coli strain JM109 and recombinant selenomethionine-CR from Escherichia coli strain B834, by ammonium sulfate fractionation, hydrophobic interaction and anion exchange chromatography, and gel filtration; Sporidiobolus salmonicolor [Kamitori 2005]
- TALON metal affinity resin column chromatography; Mus musculus [Breysse 2020]
- wild-type and mutant enzymes purified to homogeneity by Ni-affinity chromatography; Candida parapsilosis [Zhang 2009a]

Enzyme: EC 1.1.1.184: carbonyl reductase (NADPH).

References:
[Wermuth 1981] Wermuth, B. Purification and properties of an NADPH-dependent carbonyl reductase from human brain. Relationship to prostaglandin 9-ketoreductase and xenobiotic ketone reductase (1981), J. Biol. Chem., 256, 1206-1213.
[Nakayama 1982] Nakayama, T.; Hara, A.; Sawada, H. Purification and characterization of a novel pyrazole-sensitive carbonyl reductase in guinea pig lung (1982), Arch. Biochem. Biophys., 217, 564-573.
[Iwata 1990] Iwata, N.; Inazu, N.; Takeo, S.; Satoh, T. Carbonyl reductases from rat testis and vas deferens. Purification, properties and localization (1990), Eur. J. Biochem., 193, 75-81.
[Usui 1984] Usui, S.; Hara, A.; Nakayama, T.; Sawada, H. Purification and characterization of two forms of microsomal carbonyl reductase in guinea pig liver (1984), Biochem. J., 223, 697-705.
[Nakanishi 1997] Nakanishi, M.; Matsuura, K.; Kaibe, H.; Tanaka, N.; Nonaka, T.; Mitsui, Y.; Hara, A. Switch of coenzyme specificity of mouse lung carbonyl reductase by substitution of threonine 38 with aspartic acid (1997), J. Biol. Chem., 272, 2218-2222.
[Nishinaka 1993] Nishinaka, T.; Kinoshita, Y.; Terada, N.; Terada, T.; Mizoguchi, T.; Nishihara, T. Characterization of multiple forms of carbonyl reductase from chicken liver (1993), Enzyme, 46, 221-228.
[Inazu 1992] Inazu, N.; Ruepp, B.; Wirth, H.; Wermuth, B. Carbonyl reductase from human testis: purification and comparison with carbonyl reductase from human brain and rat testis (1992), Biochim. Biophys. Acta, 1116, 50-56.
[Nakanishi 1996] Nakanishi, M.; Kakumoto, M.; Matsuura, K.; Deyashiki, Y.; Tanaka, N.; Nonaka, T.; Mitsui, Y.; Hara, A. Involvement of two basic residues (Lys-17 and Arg-39) of mouse lung carbonyl reductase in NADP(H)-binding and fatty acid activation: site-directed mutagenesis and kinetic analyses (1996), J. Biochem., 120, 257-263.
[Kita 1996] Kita, K.; Matsuzaki, K.; Hashimoto, T.; Yanase, H.; Kato, N.; Chung, M.C.; Kataoka, M.; Shimizu, S. Cloning of the aldehyde reductase gene from a red yeast, Sporobolomyces salmonicolor, and characterization of the gene and its product (1996), Appl. Environ. Microbiol., 62, 2303-2310.
[Peters 1993] Peters, J.; Minuth, T.; Kula, M.R. A novel NADH-dependent carbonyl reductase with an extremely broad substrate range from Candida parapsilosis: purification and characterization (1993), Enzyme Microb. Technol., 15, 950-958.
[Bohren 1994] Bohren, K.M.; Wermuth, B.; Harrison, D.; Ringe, D.; Petsko, G.A.; Gabbay, K.H. Expression, crystallization and preliminary crystallographic analysis of human carbonyl reductase (1994), J. Mol. Biol., 244, 659-664.
[Forrest 2000] Forrest, G.L.; Gonzalez, B. Carbonyl reductase (2000), Chem. Biol. Interact., 129, 21-40.
[Wermuth 1995] Wermuth, B.; Mader-Heinemann, G.; Ernst, E. Cloning and expression of carbonyl reductase from rat testis (1995), Eur. J. Biochem., 228, 473-479.
[Teartasin 2004] Teartasin, W.; Limpkin, C.; Glod, F.; Spencer, J.; Cox, R.J.; Simpson, T.J.; Crosby, J.; Crump, M.P.; Hadfield, A.T. Expression, purification and preliminary x-ray diffraction analysis of a ketoreductase from a type II polyketide synthase (2004), Acta Crystallogr. Sect. D, D60, 1137-1138.
[Doorn 2004] Doorn, J.A.; Maser, E.; Blum, A.; Claffey, D.J.; Petersen, D.R. Human carbonyl reductase catalyzes reduction of 4-oxonon-2-enal (2004), Biochemistry, 43, 13106-13114.
[Yamamoto 2002] Yamamoto, H.; Kimoto, N.; Matsuyama, A.; Kobayashi, Y. Purification and properties of a carbonyl reductase useful for production of ethyl (S)-4-chloro-3-hydroxybutanoate from Kluyveromyces lactis (2002), Biosci. Biotechnol. Biochem., 66, 1775-1778.
[Saratani 2003] Saratani, Y.; Uheda, E.; Yamamoto, H.; Nishimura, A.; Yoshizako, F. Purification and properties of a carbonyl reductase involved in stereoselective reduction of ethyl 4-chloro-3-oxobutanoate from Cylindrocarpon sclerotigenum IFO 31855 (2003), Biosci. Biotechnol. Biochem., 67, 1417-1420.
[Kizaki 2005] Kizaki, N.; Sawa, I.; Yano, M.; Yasohara, Y.; Hasegawa, J. Purification and characterization of a yeast carbonyl reductase for synthesis of optically active (R)-styrene oxide derivatives (2005), Biosci. Biotechnol. Biochem., 69, 79-86.
[Cha 2002] Cha, J.H.; Pae, A.N.; Choi, K.I.; Cho, Y.S.; Kim, W.H.; Han, Y.S.; Yun, H.C.; Lee, J.; Koh, H.Y.; Lee, E. Stereochemical control in diastereoselective reduction of alpha-substituted-beta-ketoesters using a reductase purified from Kluyveromyces marxianus (2002), Biotechnol. Lett., 24, 1695-1698.
[Usami 2003] Usami, N.; Ishikura, S.; Abe, H.; Nagano, M.; Uebuchi, M.; Kuniyasu, A.; Otagiri, M.; Nakayama, H.; Imamura, Y.; Hara, A. Cloning, expression and tissue distribution of a tetrameric form of pig carbonyl reductase (2003), Chem. Biol. Interact., 143-144, 353-361.
[Terada 2003] Terada, T.; Sugihara, Y.; Nakamura, K.; Mizobuchi, H.; Maeda, M. Further characterization of chinese hamster carbonyl reductases (CHCRs) (2003), Chem. Biol. Interact., 143-144, 373-381.
[Sgraja 2004] Sgraja, T.; Ulschmid, J.; Becker, K.; Schneuwly, S.; Klebe, G.; Reuter, K.; Heine, A. Structural insights into the neuroprotective-acting carbonyl reductase Sniffer of Drosophila melanogaster (2004), J. Mol. Biol., 342, 1613-1624.
[Shimada 2003] Shimada, H.; Fujiki, S.; Oginuma, M.; Asakawa, M.; Okawara, T.; Kato, K.; Yamamura, S.; Akita, H.; Hara, A.; Imamura, Y. Stereoselective reduction of 4-benzoylpyridine by recombinant pig heart carbonyl reductase (2003), J. Mol. Catal. B, 23, 29-35.
[Aoki 2006] Aoki, K.; Tanaka, N.; Ishikura, S.; Araki, N.; Imamura, Y.; Hara, A.; Nakamura, K.T. Crystallization and preliminary X-ray crystallographic studies of pig heart carbonyl reductase (2006), Acta Crystallogr. Sect. F, 62, 1037-1040.
[Maser 2006a] Maser, E. Neuroprotective role for carbonyl reductase? (2006), Biochem. Biophys. Res. Commun., 340, 1019-1022.
[Morikawa 2005] Morikawa, S.; Nakai, T.; Yasohara, Y.; Nanba, H.; Kizaki, N.; Hasegawa, J. Highly active mutants of carbonyl reductase S1 with inverted coenzyme specificity and production of optically active alcohols (2005), Biosci. Biotechnol. Biochem., 69, 544-552.
[Takenaka 2005] Takenaka, K.; Ogawa, E.; Oyanagi, H.; Wada, H.; Tanaka, F. Carbonyl reductase expression and its clinical significance in non-small-cell lung cancer (2005), Cancer Epidemiol. Biomarkers Prev., 14, 1972-1975.
[Slupe 2005] Slupe, A.; Williams, B.; Larson, C.; Lee, L.M.; Primbs, T.; Bruesch, A.J.; Bjorklund, C.; Warner, D.L.; Peloquin, J.; Shadle, S.E.; Gambliel, H.A.; Cusack, B.J.; Olson, R.D.; Charlier, H.A. Reduction of 13-deoxydoxorubicin and daunorubicinol anthraquinones by human carbonyl reductase (2005), Cardiovasc. Toxicol., 5, 365-376.
[Lakhman 2005] Lakhman, S.S.; Ghosh, D.; Blanco, J.G. Functional significance of a natural allelic variant of human carbonyl reductase 3 (CBR3) (2005), Drug Metab. Dispos., 33, 254-257.
[Kamitori 2005] Kamitori, S.; Iguchi, A.; Ohtaki, A.; Yamada, M.; Kita, K. X-ray structures of NADPH-dependent carbonyl reductase from Sporobolomyces salmonicolor provide insights into stereoselective reductions of carbonyl compounds (2005), J. Mol. Biol., 352, 551-558.
[Zhu 2006b] Zhu, D.; Hua, L. Enantioselective enzymatic reductions of sterically bulky aryl alkyl ketones catalyzed by a NADPH-dependent carbonyl reductase (2006), J. Org. Chem., 71, 9484-9486.
[Maser 2006b] Maser, E.; Wsol, V.; Martin, H.J. 11beta-Hydroxysteroid dehydrogenase type 1: purification from human liver and characterization as carbonyl reductase of xenobiotics (2006), Mol. Cell. Endocrinol., 248, 34-37.
[Zhu 2006c] Zhu, D.; Yang, Y.; Buynak, J.D.; Hua, L. Stereoselective ketone reduction by a carbonyl reductase from Sporobolomyces salmonicolor. Substrate specificity, enantioselectivity and enzyme-substrate docking studies (2006), Org. Biomol. Chem., 4, 2690-2695.
[Ema 2006] Ema, T.; Yagasaki, H.; Okita, N.; Takeda, M.; Sakai, T. Asymmetric reduction of ketones using recombinant E. coli cells that produce a versatile carbonyl reductase with high enantioselectivity and broad substrate specificity (2006), Tetrahedron, 62, 6143-6149.
[Zhang 2008a] Zhang, R.; Xu, Y.; Sun, Y.; Nie, Y.; Mu, X.; Li, X.; Zhang, X.C.; Rao, Z. Crystallization and preliminary X-ray crystallographic analysis of a carbonyl reductase from Candida parapsilosis (2008), Acta Crystallogr. Sect. F, 64, 252-254.
[Carlquist 2008] Carlquist, M.; Frejd, T.; Gorwa-Grauslund, M.F. Flavonoids as inhibitors of human carbonyl reductase 1 (2008), Chem. Biol. Interact., 174, 98-108.
[Gonzalez-Covarrubias 2007] Gonzalez-Covarrubias, V.; Ghosh, D.; Lakhman, S.S.; Pendyala, L.; Blanco, J.G. A functional genetic polymorphism on human carbonyl reductase 1 (CBR1 V88I) impacts on catalytic activity and NADPH binding affinity (2007), Drug Metab. Dispos., 35, 973-980.
[Hoffmann 2007] Hoffmann, F.; Sotriffer, C.; Evers, A.; Xiong, G.; Maser, E. Understanding oligomerization in 3alpha-hydroxysteroid dehydrogenase/carbonyl reductase from Comamonas testosteroni: an in silico approach and evidence for an active protein (2007), J. Biotechnol., 129, 131-139.
[Miura 2008] Miura, T.; Nishinaka, T.; Terada, T. Different functions between human monomeric carbonyl reductase 3 and carbonyl reductase 1 (2008), Mol. Cell. Biochem., 315, 113-121.
[Zhu 2008] Zhu, D.; Yang, Y.; Majkowicz, S.; Pan, T.H.; Kantardjieff, K.; Hua, L. Inverting the enantioselectivity of a carbonyl reductase via substrate-enzyme docking-guided point mutation (2008), Org. Lett., 10, 525-528.
[Tanaka 2008] Tanaka, N.; Aoki, K.; Ishikura, S.; Nagano, M.; Imamura, Y.; Hara, A.; Nakamura, K.T. Molecular basis for peroxisomal localization of tetrameric carbonyl reductase (2008), Structure, 16, 388-397.
[Zhang 2009a] Zhang, R.; Xu, Y.; Geng, Y.; Wang, S.; Sun, Y.; Xiao, R. Improved production of (R)-1-phenyl-1,2-ethanediol by a codon-optimized R-specific carbonyl reductase from Candida parapsilosis in Escherichia coli (2009), Appl. Biochem. Biotechnol., 160, 868-878.
[Zhang 2009b] Zhang, R.; Xu, Y.; Sun, Y.; Zhang, W.; Xiao, R. Ser67Asp and His68Asp substitutions in candida parapsilosis carbonyl reductase alter the coenzyme specificity and enantioselectivity of ketone reduction (2009), Appl. Environ. Microbiol., 75, 2176-2183.
[Ye 2009a] Ye, Q.; Yan, M.; Xu, L.; Cao, H.; Li, Z.; Chen, Y.; Li, S.; Ying, H. A novel carbonyl reductase from Pichia stipitis for the production of ethyl (S)-4-chloro-3-hydroxybutanoate (2009), Biotechnol. Lett., 31, 537-542.
[Miura 2009a] Miura, T.; Nishinaka, T.; Takama, M.; Murakami, M.; Terada, T. Chinese hamster monomeric carbonyl reductases of the short-chain dehydrogenase/reductase superfamily (2009), Chem. Biol. Interact., 178, 110-116.
[Miura 2009b] Miura, T.; Itoh, Y.; Takada, M.; Tsutsui, H.; Yukimura, T.; Nishinaka, T.; Terada, T. Investigation of the role of the amino acid residue at position 230 for catalysis in monomeric carbonyl reductase 3 (2009), Chem. Biol. Interact., 178, 211-214.
[El-Hawari 2009] El-Hawari, Y.; Favia, A.D.; Pilka, E.S.; Kisiela, M.; Oppermann, U.; Martin, H.J.; Maser, E. Analysis of the substrate-binding site of human carbonyl reductases CBR1 and CBR3 by site-directed mutagenesis (2009), Chem. Biol. Interact., 178, 234-241.
[Kassner 2008] Kassner, N.; Huse, K.; Martin, H.J.; Goedtel-Armbrust, U.; Metzger, A.; Meineke, I.; Brockmoeller, J.; Klein, K.; Zanger, U.M.; Maser, E.; Wojnowski, L. Carbonyl reductase 1 is a predominant doxorubicin reductase in the human liver (2008), Drug Metab. Dispos., 36, 2113-2120.
[Bains 2009] Bains, O.S.; Karkling, M.J.; Grigliatti, T.A.; Reid, R.E.; Riggs, K.W. Two nonsynonymous single nucleotide polymorphisms of human carbonyl reductase 1 demonstrate reduced in vitro metabolism of daunorubicin and doxorubicin (2009), Drug Metab. Dispos., 37, 1107-1114.
[Zhang 2008b] Zhang, R.; Zhu, G.; Zhang, W.; Cao, S.; Ou, X.; Li, X.; Bartlam, M.; Xu, Y.; Zhang, X.C.; Rao, Z. Crystal structure of a carbonyl reductase from Candida parapsilosis with anti-Prelog stereospecificity (2008), Protein Sci., 17, 1412-1423.
[Zimmermann 2009] Zimmermann, T.; Niesen, F.; Pilka, E.; Knapp, S.; Oppermann, U.; Maier, M. Discovery of a potent and selective inhibitor for human carbonyl reductase 1 from propionate scanning applied to the macrolide zearalenone (2009), Bioorg. Med. Chem., 17, 530-536.
[Ye 2009b] Ye, Q.; Yan, M.; Yao, Z.; Xu, L.; Cao, H.; Li, Z.; Chen, Y.; Li, S.; Bai, J.; Xiong, J.; Ying, H.; Ouyang, P. A new member of the short-chain dehydrogenases/reductases superfamily: purification, characterization and substrate specificity of a recombinant carbonyl reductase from Pichia stipitis (2009), Biores. Technol., 100, 6022-6027.
[Suwa 2012] Suwa, Y.; Ohtsuka, J.; Miyakawa, T.; Imai, F.L.; Okai, M.; Sawano, Y.; Yasohara, Y.; Kataoka, M.; Shimizu, S.; Tanokura, M. Expression, purification, crystallization and preliminary X-ray analysis of carbonyl reductase S1 from Candida magnoliae (2012), Acta Crystallogr. Sect. F, 68, 540-542.
[Ma 2013] Ma, Y.H.; Lv, D.Q.; Zhou, S.; Lai, D.Y.; Chen, Z.M. Characterization of an aldo-keto reductase from Thermotoga maritima with high thermostability and a broad substrate spectrum (2013), Biotechnol. Lett., 35, 757-762.
[Richter 2011] Richter, N.; Hummel, W. Biochemical characterisation of a NADPH-dependent carbonyl reductase from Neurospora crassa reducing alpha- and beta-keto esters (2011), Enzyme Microb. Technol., 48, 472-479.
[Schweiger 2010] Schweiger, P.; Gross, H.; Deppenmeier, U. Characterization of two aldo-keto reductases from Gluconobacter oxydans 621H capable of regio- and stereoselective alpha-ketocarbonyl reduction (2010), Appl. Microbiol. Biotechnol., 87, 1415-1426.
[Tang 2012] Tang, X.; Mu, P.; Wu, J.; Jiang, J.; Zhang, C.; Zheng, M.; Deng, Y. Carbonyl reduction of mequindox by chicken and porcine cytosol and cloned carbonyl reductase 1 (2012), Drug Metab. Dispos., 40, 788-795.
[Bleicher 1991] Bleicher, K.; Winter, J. Purification and properties of F420- and NADP(+)-dependent alcohol dehydrogenases of Methanogenium liminatans and Methanobacterium palustre, specific for secondary alcohols (1991), Eur. J. Biochem., 200, 43-51.
[Hou 2015] Hou, H.; Li, R.; Wang, X.; Yuan, Z.; Liu, X.; Chen, Z.; Xu, X. Crystallographic analysis of a novel aldo-keto reductase from Thermotoga maritima in complex with NADP+ (2015), Acta Crystallogr. Sect. F, 71, 847-855.
[Ferguson 2015] Ferguson, D.C.; Cheng, Q.; Blanco, J.G. Characterization of the canine snthracycline-metabolizing enzyme carbonyl reductase 1 (cbr1) and the functional isoform cbr1 V218 (2015), Drug Metab. Dispos., 43, 922-927.
[Fukuda 2016] Fukuda, Y.; Sakuraba, H.; Araki, T.; Ohshima, T.; Yoneda, K. Catalytic properties and crystal structure of thermostable NAD(P)H-dependent carbonyl reductase from the hyperthermophilic archaeon Aeropyrum pernix K1 (2016), Enzyme Microb. Technol., 91, 17-25.
[Fukuda 2015] Fukuda, Y.; Sone, T.; Sakuraba, H.; Araki, T.; Ohshima, T.; Shibata, T.; Yoneda, K. A novel NAD(P)H-dependent carbonyl reductase specifically expressed in the thyroidectomized chicken fatty liver: catalytic properties and crystal structure (2015), FEBS J., 282, 3918-3928.
[Akita 2015] Akita, H.; Watanabe, M.; Suzuki, T.; Nakashima, N.; Hoshino, T. Molecular cloning and characterization of two YGL039w genes encoding broad specificity NADPH-dependent aldehyde reductases from Kluyveromyces marxianus strain DMB1 (2015), FEMS Microbiol. Lett., 362, pii: fnv116.
[Moschini 2015] Moschini, R.; Peroni, E.; Rotondo, R.; Renzone, G.; Melck, D.; Cappiello, M.; Srebot, M.; Napolitano, E.; Motta, A.; Scaloni, A.; Mura, U.; Del-Corso, A. NADP(+)-dependent dehydrogenase activity of carbonyl reductase on glutathionylhydroxynonanal as a new pathway for hydroxynonenal detoxification (2015), Free Radic. Biol. Med., 83, 66-76.
[Liang 2015] Liang, Q.; Liu, R.; Du, S.; Ding, Y. Structural insights on the catalytic site protection of human carbonyl reductase 1 by glutathione (2015), J. Struct. Biol., 192, 138-144.
[Chen 2016] Chen, K.; Li, K.; Deng, J.; Zhang, B.; Lin, J.; Wei, D. Carbonyl reductase identification and development of whole-cell biotransformation for highly efficient synthesis of (R)-[3,5-bis(trifluoromethyl)phenyl] ethanol (2016), Microb. Cell Fact., 15, 191.
[Jin 2019] Jin, Q.; Wu, Z.; Dou, Y.; Yang, Y.; Xia, J.; Jin, Z. A novel carbonyl reductase with anti-Prelog stereospecificity for the production of t-butyl 6-cyano-(3R,5R)-dihydroxyhexanoate (2019), 3 Biotech, 9, 194 .
[Naeem 2018] Naeem, M.; Rehman, A.; Shen, B.; Ye, L.; Yu, H. Semi-rational engineering of carbonyl reductase YueD for efficient biosynthesis of halogenated alcohols with in situ cofactor regeneration (2018), Biochem. Eng. J., 137, 62-70 .
[Zhang 2021] Zhang, X.J.; Zhou, R.; Wu, D.; Tang, Y.Q.; Wang, M.Y.; Liu, Z.Q.; Zheng, Y.G. Efficient production of an ezetimibe intermediate using carbonyl reductase coupled with glucose dehydrogenase (2021), Biotechnol. Prog., 37, e3068 .
[Luo 2019] Luo, W.; Du, H.; Bonku, E.; Hou, Y.; Li, L.; Wang, X.; Yang, Z. An alkali-tolerant carbonyl reductase from Bacillus subtilis by gene mining identification and application (2019), Catal. Lett., 149, 2973-2983 .
[Qin 2019] Qin, Y.; Ruan, T.; Hou, H.; Hou, Y.; Yang, Z.; Quan, C. A novel thermal stable carbonyl reductase from Bacillus cereus by gene mining as biocatalyst for beta-carbonyl ester asymmetric reduction reaction (2019), Catal. Lett., 149, 610-618 .
[Karanam 2019] Karanam, V.; Chaudhury, D.; Chadha, A. Understanding (R) specific carbonyl reductase from candida parapsilosis ATCC 7330 [CpCR] Substrate scope, kinetic studies and the role of zinc (2019), Catalysts, 9, 702 .
[Breysse 2020] Breysse, D.H.; Boone, R.M.; Long, C.M.; Merrill, M.E.; Schaupp, C.M.; White, C.C.; Kavanagh, T.J.; Schmidt, E.E.; Merrill, G.F. Carbonyl reductase 1 plays a significant role in converting doxorubicin to cardiotoxic doxorubicinol in mouse liver, but the majority of the doxorubicinol-forming activity remains unidentified (2020), Drug Metab. Dispos., 48, 187-197 .
[Honda 2019] Honda, K.; Ono, T.; Okano, K.; Miyake, R.; Dekishima, Y.; Kawabata, H. Expression of engineered carbonyl reductase from Ogataea minuta in Rhodococcus opacus and its application to whole-cell bioconversion in anhydrous solvents (2019), J. Biosci. Bioeng., 127, 145-149 .
[Aggarwal 2018] Aggarwal, N.; Ananthathamula, R.; Karanam, V.; Doble, M.; Chadha, A. Understanding substrate specificity and enantioselectivity of carbonyl reductase from Candida parapsilosis ATCC 7330 (CpCR) Experimental and modeling studies (2018), Mol. Catal., 460, 40-45 .
[Hu 2020] Hu, D.; Wen, Z.; Li, C.; Hu, B.; Zhang, T.; Li, J.; Wu, M. Characterization of a robust glucose 1-dehydrogenase, SyGDH, and its application in NADPH regeneration for the asymmetric reduction of haloketone by a carbonyl reductase in organic solvent/buffer system (2020), Process Biochem., 89, 55-62 .